Organism: Staphylococcus aureus (strain JH1)

Sub-pathway: pimeloyl-CoA from pimelate
Step 1 of 1: 6-carboxyhexanoate--CoA ligase, gene bioW (SaurJH1_2497), UniProt A6U4F3, EC 6.2.1.14
  heptanedioate + ATP + CoA = 6-carboxyhexanoyl-CoA + AMP + diphosphate [RHEA:14781]
  Cofactors: Mg(2+)
  Evidence for the pathway: by sequence model

Pathway: pimeloyl-CoA biosynthesis (metabolic intermediate metabolism) in Staphylococcus aureus (strain JH1).
